Reactions of EC class 7.6.2 outside named pathways (BKMS-react)

1. ATP + H2O + guanine[side 1] = ADP + phosphate + guanine[side 2]
   enzyme: ABC-type guanine transporter (EC 7.6.2.6)
   note: natural substrates
   ids: MetaCyc 3.6.3.37-RXN; BRENDA BR22795
2. ATP + H2O + heme[side 1] = ADP + phosphate + heme[side 2]
   enzyme:  (EC 7.6.2); ABC-type heme transporter (EC 7.6.2.5)
   note: natural substrates
   ids: MetaCyc 3.6.3.41-RXN,TRANS-RXN-467,TRANS-RXN0-162; BRENDA BR29543
3. putrescine/out + ATP + H2O = putrescine/in + ADP + phosphate
   enzyme: ABC-type polyamine transporter (EC 7.6.2.11); ABC-type putrescine transporter (EC 7.6.2.16)
   note: natural substrates
   ids: MetaCyc ABC-25-RXN,TRANS-RXN-328; BRENDA BS141431
4. spermidine/out + ATP + H2O = spermidine/in + ADP + phosphate
   enzyme: ABC-type polyamine transporter (EC 7.6.2.11)
   note: natural substrates
   ids: MetaCyc ABC-24-RXN; BRENDA BS141432
5. ATP + H2O + glycine betaine/out = ADP + phosphate + glycine betaine/in
   enzyme: ABC-type quaternary amine transporter (EC 7.6.2.9)
   note: natural substrates
   ids: MetaCyc TRANS-RXN-283; BRENDA BS141439
6. ATP + H2O + taurine/out = ADP + phosphate + taurine/in
   enzyme: ABC-type taurine transporter (EC 7.6.2.7)
   note: natural substrates
   ids: MetaCyc ABC-64-RXN; BRENDA BS141454
7. ATP + H2O + capsular polysaccharide/in = ADP + phosphate + capsular polysaccharide/out
   enzyme: ABC-type capsular-polysaccharide transporter (EC 7.6.2.12)
   note: natural substrates, generic, polymer
   ids: MetaCyc 3.6.3.38-RXN; BRENDA BS141470
8. S-(2,4-dinitrophenyl)glutathione/in + ATP + H2O = S-(2,4-dinitrophenyl)glutathione/out + ADP + phosphate
   enzyme: ABC-type xenobiotic transporter (EC 7.6.2.2); ABC-type glutathione-S-conjugate transporter (EC 7.6.2.3)
   note: natural substrates
   ids: MetaCyc TRANS-RXN-371; BRENDA BS141492
9. GSH/in + ATP + H2O = GSH/out + ADP + phosphate
   enzyme: ABC-type xenobiotic transporter (EC 7.6.2.2); ABC-type glutathione-S-conjugate transporter (EC 7.6.2.3)
   note: natural substrates
   ids: MetaCyc RXN0-11,RXN0-21; BRENDA BS141495
10. ATP + H2O + fatty acyl CoA/cis = ADP + phosphate + fatty acyl CoA/trans
   enzyme: ABC-type fatty-acyl-CoA transporter (EC 7.6.2.4)
   note: natural substrates, generic
   ids: MetaCyc 3.6.3.47-RXN; BRENDA BS141528,BS402475
11. ATP + H2O + glycerol-3-phosphate/out = ADP + phosphate + glycerol-3-phosphate/in
   enzyme: ABC-type glycerol 3-phosphate transporter (EC 7.6.2.10)
   note: natural substrates
   ids: MetaCyc ABC-34-RXN; BRENDA BS359045
12. ATP + H2O + phosphatidylethanolamine/out = ADP + phosphate + phosphatidylethanolamine/in
   enzyme:  (EC 7.6.2); P-type phospholipid transporter (EC 7.6.2.1)
   note: natural substrates, generic
   ids: MetaCyc RXN-22392; BRENDA BS383077
13. ATP + H2O + phosphatidylcholine/in = ADP + phosphate + phosphatidylcholine/out
   enzyme:  (EC 7.6.2); P-type phospholipid transporter (EC 7.6.2.1); ABC-type xenobiotic transporter (EC 7.6.2.2)
   note: natural substrates, generic
   ids: MetaCyc RXN-22393; BRENDA BS396512
14. ATP + H2O + cholate/in = ADP + phosphate + cholate/out
   enzyme:  (EC 7.6.2); ABC-type xenobiotic transporter (EC 7.6.2.2)
   note: natural substrates
   ids: MetaCyc TRANS-RXN-483; BRENDA BS402458
15. ATP + H2O + oligomycin/in = ADP + phosphate + oligomycin/out
   enzyme: ABC-type xenobiotic transporter (EC 7.6.2.2)
   note: natural substrates, generic, polymer
   ids: MetaCyc RXN-20868; BRENDA BS404407
16. ATP + H2O + sphingomyelin/out = ADP + phosphate + sphingomyelin/in
   enzyme:  (EC 7.6.2); P-type phospholipid transporter (EC 7.6.2.1)
   note: natural substrates
   ids: MetaCyc RXN-22395; BRENDA BS404419
17. ATP + H2O + L-proline betaine/out = ADP + phosphate + L-proline betaine/in
   enzyme: ABC-type quaternary amine transporter (EC 7.6.2.9)
   note: natural substrates
   ids: MetaCyc TRANS-RXN-324; BRENDA BS433467
18. ATP + H2O + cefoperazone[side 1] = ADP + phosphate + cefoperazone[side 2]
   enzyme: ABC-type xenobiotic transporter (EC 7.6.2.2)
   note: natural substrates
   ids: MetaCyc TRANS-RXN-366; BRENDA BS444968
19. ATP + H2O + riboflavin[side 1] = ADP + phosphate + riboflavin[side 2]
   enzyme: ABC-type xenobiotic transporter (EC 7.6.2.2)
   note: natural substrates
   ids: MetaCyc TRANS-RXN-458; BRENDA BS445128
20. ATP + H2O + S-(bimanyl)glutathione[side 1] = ADP + phosphate + S-(bimanyl)glutathione[side 2]
   enzyme: ABC-type glutathione-S-conjugate transporter (EC 7.6.2.3)
   note: natural substrates
   ids: MetaCyc TRANS-RXN-372; BRENDA BS445161
21. phospholipid + ATP + H2O = phospholipid + ADP + phosphate + H+
   enzyme: P-type phospholipid transporter (EC 7.6.2.1)
   note: natural substrates
   ids: MetaCyc 3.6.3.1-RXN
22. polyamine + H2O + ATP = polyamine + phosphate + ADP + H+
   enzyme: ABC-type polyamine transporter (EC 7.6.2.11)
   note: natural substrates, generic, polymer
   ids: MetaCyc 3.6.3.31-RXN
23. Coalpha-[alpha-(5,6-dimethylbenzimidazolyl)]-cobamide + H2O + ATP = Coalpha-[alpha-(5,6-dimethylbenzimidazolyl)]-cobamide + phosphate + ADP
   enzyme: ABC-type vitamin B12 transporter (EC 7.6.2.8)
   note: natural substrates
   ids: MetaCyc 3.6.3.33-RXN
24. ATP + xenobiotic + H2O = ADP + phosphate + xenobiotic
   enzyme: ABC-type xenobiotic transporter (EC 7.6.2.2)
   note: natural substrates
   ids: MetaCyc 3.6.3.44-RXN
25. ATP + thiamine + H2O = ADP + phosphate + thiamine + H+
   enzyme: ABC-type thiamine transporter (EC 7.6.2.15)
   note: natural substrates
   ids: MetaCyc ABC-32-RXN
26. ATP + cob(I)alamin + H2O = ADP + phosphate + cob(I)alamin + H+
   enzyme: ABC-type vitamin B12 transporter (EC 7.6.2.8)
   note: natural substrates
   ids: MetaCyc ABC-5-RXN
27. ATP + aliphatic sulfonate + H2O = aliphatic sulfonate + ADP + phosphate + H+
   enzyme: ABC-type aliphatic sulfonate transporter (EC 7.6.2.14)
   note: natural substrates
   ids: MetaCyc ABC-56-RXN
28. ATP + penicillin + H2O = ADP + penicillin + phosphate + H+
   enzyme: ABC-type xenobiotic transporter (EC 7.6.2.2)
   note: natural substrates
   ids: MetaCyc RXN-22383
29. ATP + macrolide antibiotic + H2O = ADP + macrolide antibiotic + phosphate + H+
   enzyme: ABC-type xenobiotic transporter (EC 7.6.2.2)
   note: natural substrates
   ids: MetaCyc RXN-22384
30. beta-D-glucosyl-N-acylsphingosine + ATP + H2O = beta-D-glucosyl-N-acylsphingosine + ADP + phosphate + H+
   enzyme:  (EC 7.6.2)
   note: natural substrates, generic
   ids: MetaCyc RXN-22394
31. ATP + arsenic trypanothione + H2O = ADP + arsenic trypanothione + phosphate + H+
   enzyme: ABC-type glutathione-S-conjugate transporter (EC 7.6.2.3)
   note: natural substrates
   ids: MetaCyc RXN-22396
32. quaternary ammonium compound + H2O + ATP = quaternary ammonium compound + phosphate + ADP + H+
   enzyme: ABC-type quaternary amine transporter (EC 7.6.2.9)
   note: natural substrates
   ids: MetaCyc RXN-8638
33. cob(II)inamide + ATP + H2O = cob(II)inamide + ADP + phosphate + H+
   enzyme: ABC-type vitamin B12 transporter (EC 7.6.2.8)
   note: natural substrates
   ids: MetaCyc TRANS-RXN-296
34. bacitracin + ATP + H2O = bacitracin + ADP + phosphate + H+
   enzyme:  (EC 7.6.2)
   note: natural substrates
   ids: MetaCyc TRANS-RXN-377
35. polymyxin + ATP + H2O = polymyxin + ADP + phosphate + H+
   enzyme:  (EC 7.6.2)
   note: natural substrates, generic, polymer
   ids: MetaCyc TRANS-RXN-378
36. fluoroquinolone + ATP + H2O = fluoroquinolone + ADP + phosphate + H+
   enzyme:  (EC 7.6.2)
   note: natural substrates
   ids: MetaCyc TRANS-RXN-418
37. H2O + macrolide antibiotic + ATP = macrolide antibiotic + phosphate + ADP + H+
   enzyme:  (EC 7.6.2)
   note: natural substrates
   ids: MetaCyc TRANS-RXN0-224
38. (2R,4S)-2-methyl-2,3,3,4-tetrahydroxytetrahydrofuran + ATP + H2O = (2R,4S)-2-methyl-2,3,3,4-tetrahydroxytetrahydrofuran + ADP + phosphate + H+
   enzyme: ABC-type autoinducer-2 transporter (EC 7.6.2.13)
   note: natural substrates
   ids: MetaCyc TRANS-RXN0-454
39. ATP + glycerophosphodiester + H2O = ADP + glycerophosphodiester + phosphate + H+
   enzyme: ABC-type glycerol 3-phosphate transporter (EC 7.6.2.10)
   note: natural substrates
   ids: MetaCyc TRANS-RXN0-573
40. phosphatidylcholine/out = phosphatidylcholine/in
   enzyme: P-type phospholipid transporter (EC 7.6.2.1)
   note: natural substrates, generic
   ids: BRENDA BS383284
41. phospholipid/in = phospholipid/out
   enzyme: P-type phospholipid transporter (EC 7.6.2.1)
   note: natural substrates, generic
   ids: BRENDA BS383288
42. phosphatidylserine/in = phosphatidylserine/out
   enzyme: P-type phospholipid transporter (EC 7.6.2.1)
   note: natural substrates, generic
   ids: BRENDA BS383285
43. ATP + H2O + olmesartan/in = ADP + phosphate + olmesartan/out
   enzyme: ABC-type xenobiotic transporter (EC 7.6.2.2)
   note: natural substrates
   ids: BRENDA BS402481
44. ATP + H2O + cisplatin/in = ADP + phosphate + cisplatin/out
   enzyme: ABC-type xenobiotic transporter (EC 7.6.2.2)
   note: natural substrates
   ids: BRENDA BS402461
45. ATP + H2O + dimethylsulfonioacetate/out = ADP + phosphate + dimethylsulfonioacetate/in
   enzyme: ABC-type quaternary amine transporter (EC 7.6.2.9)
   note: natural substrates
   ids: BRENDA BS402464
46. ATP + H2O + cefazolin/in = ADP + phosphate + cefazolin/out
   enzyme: ABC-type xenobiotic transporter (EC 7.6.2.2)
   note: natural substrates
   ids: BRENDA BS402450
47. ATP + H2O + tryptophan/out = ADP + phosphate + tryptophan/in
   enzyme: ABC-type guanine transporter (EC 7.6.2.6)
   note: natural substrates
   ids: BRENDA BS141469
48. ATP + H2O + furosemide/in = ADP + phosphate + furosemide/out
   enzyme: ABC-type xenobiotic transporter (EC 7.6.2.2)
   note: natural substrates
   ids: BRENDA BS376340
49. ATP + H2O + fluconazole/in = ADP + phosphate + fluconazole/out
   enzyme: ABC-type xenobiotic transporter (EC 7.6.2.2)
   note: natural substrates
   ids: BRENDA BS376338
50. ATP + H2O + prostaglandin E1/in = ADP + phosphate + prostaglandin E1/out
   enzyme: ABC-type xenobiotic transporter (EC 7.6.2.2)
   note: natural substrates
   ids: BRENDA BS402486
51. ATP + H2O + leucovorin/in = ADP + phosphate + leucovorin/out
   enzyme: ABC-type xenobiotic transporter (EC 7.6.2.2)
   note: natural substrates
   ids: BRENDA BS402471
52. ATP + H2O + 5-(glutathione-S-yl)-N-methyl-alpha-methyldopamine/in = ADP + phosphate + 5-(glutathione-S-yl)-N-methyl-alpha-methyldopamine/out
   enzyme: ABC-type xenobiotic transporter (EC 7.6.2.2); ABC-type glutathione-S-conjugate transporter (EC 7.6.2.3)
   note: natural substrates
   ids: BRENDA BS432689
53. ATP + H2O + GSH-conjugated 4-hydroxy-2-nonenal/in = ADP + phosphate + GSH-conjugated 4-hydroxy-2-nonenal/out
   enzyme: ABC-type xenobiotic transporter (EC 7.6.2.2)
   note: natural substrates
   ids: BRENDA BS432692
54. ATP + H2O + GSH-conjugated prostaglandin A2/in = ADP + phosphate + GSH-conjugated prostaglandin A2/out
   enzyme: ABC-type xenobiotic transporter (EC 7.6.2.2)
   note: natural substrates
   ids: BRENDA BS432693
55. ATP + H2O + lysophosphatidylinositol/in = ADP + phosphate + lysophosphatidylinositol/out
   enzyme: ABC-type xenobiotic transporter (EC 7.6.2.2)
   note: natural substrates
   ids: BRENDA BS432697
56. ATP + H2O + phosphoethanolamine/in = ADP + phosphate + phosphoethanolamine/out
   enzyme: P-type phospholipid transporter (EC 7.6.2.1)
   note: natural substrates
   ids: BRENDA BS394757
57. ATP + H2O + celecoxib/in = ADP + phosphate + celecoxib/out
   enzyme: ABC-type xenobiotic transporter (EC 7.6.2.2)
   note: natural substrates
   ids: BRENDA BS402454
58. ATP + H2O + spermidine-[spermidine-binding protein][side 1] = ADP + phosphate + spermidine[side 2] + [spermidine-binding protein][side 1]
   enzyme: ABC-type putrescine transporter (EC 7.6.2.16)
   note: natural substrates
   ids: BRENDA BS448465
59. ATP + H2O + ceftizoxime/in = ADP + phosphate + ceftizoxime/out
   enzyme: ABC-type xenobiotic transporter (EC 7.6.2.2)
   note: natural substrates
   ids: BRENDA BS402453
60. ATP + H2O + Bi3+-glutathione[side 1] = ADP + phosphate + Bi3+-glutathione[side 2]
   enzyme: ABC-type glutathione-S-conjugate transporter (EC 7.6.2.3)
   note: natural substrates
   ids: BRENDA BS444218
61. ATP + H2O + S-(hydroxynonenyl)glutathione[side 1] = ADP + phosphate + S-(hydroxynonenyl)glutathione[side 2]
   enzyme: ABC-type glutathione-S-conjugate transporter (EC 7.6.2.3)
   note: natural substrates
   ids: BRENDA BS444256
62. ATP + H2O + S-(leukotriene C4)glutathione[side 1] = ADP + phosphate + S-(leukotriene C4)glutathione[side 2]
   enzyme: ABC-type glutathione-S-conjugate transporter (EC 7.6.2.3)
   note: natural substrates
   ids: BRENDA BS444257
63. ATP + H2O + S-(prostaglandin A2)glutathione[side 1] = ADP + phosphate + S-(prostaglandin A2)glutathione[side 2]
   enzyme: ABC-type glutathione-S-conjugate transporter (EC 7.6.2.3)
   note: natural substrates
   ids: BRENDA BS444258
64. ATP + H2O + S-nitrosoglutathione[side 1] = ADP + phosphate + S-nitrosoglutathione[side 2]
   enzyme: ABC-type glutathione-S-conjugate transporter (EC 7.6.2.3)
   note: natural substrates
   ids: BRENDA BS444259
65. ATP + H2O + sulforaphane-S-glutathione[side 1] = ADP + phosphate + sulforaphane-S-glutathione[side 2]
   enzyme: ABC-type glutathione-S-conjugate transporter (EC 7.6.2.3)
   note: natural substrates
   ids: BRENDA BS444260
66. ATP + H2O + putrescine-[polyamine-binding protein][side 1] = ADP + phosphate + putrescine[side 2] + [polyamine-binding protein][side 1]
   enzyme: ABC-type polyamine transporter (EC 7.6.2.11)
   note: natural substrates, generic
   ids: BRENDA BS446180
67. ATP + H2O + putrescine-[putrescine-binding protein][side 1] = ADP + phosphate + putrescine[side 2] + [putrescine-binding protein][side 1]
   enzyme: ABC-type putrescine transporter (EC 7.6.2.16)
   note: natural substrates
   ids: BRENDA BR52815
68. ATP + H2O + putrescine-[putrescine-binding protein PotF][side 1] = ADP + phosphate + putrescine[side 2] + [putrescine-binding protein PotF][side 1]
   enzyme: ABC-type putrescine transporter (EC 7.6.2.16)
   note: natural substrates
   ids: BRENDA BS448463
69. ATP + H2O + (2R,4S)-2-methyl-2,3,3,4-tetrahydroxytetrahydrofuran-[AI-2-binding protein][side 1] = ADP + phosphate + (2R,4S)-2-methyl-2,3,3,4-tetrahydroxytetrahydrofuran[side 2] + [AI-2-binding protein][side 1]
   enzyme: ABC-type autoinducer-2 transporter (EC 7.6.2.13)
   note: natural substrates
   ids: BRENDA BR52772
70. ATP + H2O + cobinamide-[cobalamin-binding protein][side 1] = ADP + phosphate + cobinamide[side 2] + [cobalamin-binding protein][side 1]
   enzyme: ABC-type vitamin B12 transporter (EC 7.6.2.8)
   note: natural substrates
   ids: BRENDA BS446128
71. ATP + H2O + S-(15-deoxy-DELTA12,14-prostaglandin J2)glutathione[side 1] = ADP + phosphate + S-(15-deoxy-DELTA12,14-prostaglandin J2)glutathione[side 2]
   enzyme: ABC-type glutathione-S-conjugate transporter (EC 7.6.2.3)
   note: natural substrates
   ids: BRENDA BS444254
72. ATP + H2O + prostaglandin F2alpha/in = ADP + phosphate + prostaglandin F2alpha/out
   enzyme: ABC-type xenobiotic transporter (EC 7.6.2.2)
   note: natural substrates
   ids: BRENDA BS402488
73. ATP + H2O + 4-(2-aminoethyl)benzenesulfonylfluoride/in = ADP + phosphate + 4-(2-aminoethyl)benzenesulfonylfluoride/out
   enzyme: ABC-type xenobiotic transporter (EC 7.6.2.2)
   note: natural substrates
   ids: BRENDA BS402441
74. ATP + H2O + glutathione-S-conjugate[side 1] + leukotriene C4[side 1] = ADP + phosphate + glutathione-S-conjugate[side 2] + leukotriene C4[side 2]
   enzyme: ABC-type glutathione-S-conjugate transporter (EC 7.6.2.3)
   note: natural substrates
   ids: BRENDA BS444223
75. ATP + H2O + leukotriene C4[side 1] = ADP + phosphate + leukotriene C4[side 2]
   enzyme: ABC-type xenobiotic transporter (EC 7.6.2.2); ABC-type glutathione-S-conjugate transporter (EC 7.6.2.3)
   note: natural substrates
   ids: BRENDA BS444239
76. ATP + H2O + cholesterol[side 1] = ADP + phosphate + cholesterol[side 2]
   enzyme: ABC-type xenobiotic transporter (EC 7.6.2.2)
   note: natural substrates
   ids: BRENDA BS444220
77. ATP + H2O + cholesterol/in = ADP + phosphate + cholesterol/out
   enzyme: ABC-type xenobiotic transporter (EC 7.6.2.2)
   note: natural substrates
   ids: BRENDA BS190146
78. ATP + H2O + ursodeoxycholylglycine/in = ADP + phosphate + ursodeoxycholylglycine/out
   enzyme: ABC-type xenobiotic transporter (EC 7.6.2.2)
   note: natural substrates
   ids: BRENDA BS402494
79. ATP + H2O + ursodeoxycholyltaurine/in = ADP + phosphate + ursodeoxycholyltaurine/out
   enzyme: ABC-type xenobiotic transporter (EC 7.6.2.2)
   note: natural substrates
   ids: BRENDA BS402495
80. ATP + H2O + thromboxane B2/in = ADP + phosphate + thromboxane B2/out
   enzyme: ABC-type xenobiotic transporter (EC 7.6.2.2)
   note: natural substrates
   ids: BRENDA BS402491
81. ATP + H2O + menadione-glutathione[side 1] = ADP + phosphate + menadione-glutathione[side 2]
   enzyme: ABC-type glutathione-S-conjugate transporter (EC 7.6.2.3)
   note: natural substrates
   ids: BRENDA BS444242
82. ATP + H2O + acyclovir/in = ADP + phosphate + acyclovir/out
   enzyme: ABC-type xenobiotic transporter (EC 7.6.2.2)
   note: natural substrates
   ids: BRENDA BS402443
83. ATP + H2O + tenofovir/in = ADP + phosphate + tenofovir/out
   enzyme: ABC-type xenobiotic transporter (EC 7.6.2.2)
   note: natural substrates
   ids: BRENDA BS402490
84. ATP + H2O + sphingosine-1-phosphate/in = ADP + phosphate + sphingosine-1-phosphate/out
   enzyme: ABC-type xenobiotic transporter (EC 7.6.2.2)
   note: natural substrates
   ids: BRENDA BS432703
85. ATP + H2O + probenecid/in = ADP + phosphate + probenecid/out
   enzyme: ABC-type xenobiotic transporter (EC 7.6.2.2)
   note: natural substrates
   ids: BRENDA BS402485
86. ATP + H2O + hydrochlorothiazide/in = ADP + phosphate + hydrochlorothiazide/out
   enzyme: ABC-type xenobiotic transporter (EC 7.6.2.2)
   note: natural substrates
   ids: BRENDA BS402469
87. ATP + H2O + verapamil/in = ADP + phosphate + verapamil/out
   enzyme: ABC-type xenobiotic transporter (EC 7.6.2.2)
   note: natural substrates
   ids: BRENDA BS376359
88. ATP + H2O + cAMP/in = ADP + phosphate + cAMP/out
   enzyme: ABC-type xenobiotic transporter (EC 7.6.2.2)
   note: natural substrates
   ids: BRENDA BS402448
89. ATP + H2O + phospholipid [side 1] = ADP + phosphate + phospholipid [side 2]
   enzyme: P-type phospholipid transporter (EC 7.6.2.1)
   note: natural substrates, generic
   ids: BRENDA BR49527
90. ATP + H2O + estrone-3-sulfate/in = ADP + phosphate + estrone-3-sulfate/out
   enzyme: ABC-type xenobiotic transporter (EC 7.6.2.2)
   note: natural substrates
   ids: BRENDA BS402467
91. ATP + H2O + chenodeoxycholyltaurine/in = ADP + phosphate + chenodeoxycholyltaurine/out
   enzyme: ABC-type xenobiotic transporter (EC 7.6.2.2)
   note: natural substrates
   ids: BRENDA BS402457
92. ATP + H2O + glutathione disulfide[side 1] = ADP + phosphate + glutathione disulfide[side 2]
   enzyme: ABC-type xenobiotic transporter (EC 7.6.2.2); ABC-type glutathione-S-conjugate transporter (EC 7.6.2.3)
   note: natural substrates
   ids: BRENDA BS444222
93. ATP + H2O + 4-aminohippuric acid/in = ADP + phosphate + 4-aminohippuric acid/out
   enzyme: ABC-type xenobiotic transporter (EC 7.6.2.2)
   note: natural substrates
   ids: BRENDA BS402442
94. ATP + H2O + cGMP/in = ADP + phosphate + cGMP/out
   enzyme: ABC-type xenobiotic transporter (EC 7.6.2.2)
   note: natural substrates
   ids: BRENDA BS402455
95. ATP + H2O + C12-carnitine[side 1] = ADP + phosphate + C12-carnitine[side 2]
   enzyme: ABC-type fatty-acyl-CoA transporter (EC 7.6.2.4)
   note: natural substrates
   ids: BRENDA BS446119
96. ATP + H2O + prostaglandin A2/in = ADP + phosphate + prostaglandin A2/out
   enzyme: ABC-type xenobiotic transporter (EC 7.6.2.2)
   note: natural substrates
   ids: BRENDA BS432701
97. ATP + H2O + chenodeoxycholylglycine/in = ADP + phosphate + chenodeoxycholylglycine/out
   enzyme: ABC-type xenobiotic transporter (EC 7.6.2.2)
   note: natural substrates
   ids: BRENDA BS402456
98. ATP + H2O + capsular polysaccharide-[capsular polysaccharide-binding protein][side 1] = ADP + phosphate + capsular polysaccharide[side 2] + [capsular polysaccharide-binding protein][side 1]
   enzyme: ABC-type capsular-polysaccharide transporter (EC 7.6.2.12)
   note: natural substrates, generic
   ids: BRENDA BR22796
99. ATP + H2O + heme/in = ADP + phosphate + heme/out
   enzyme: ABC-type heme transporter (EC 7.6.2.5)
   note: natural substrates
   ids: BRENDA BS190118
100. ATP + H2O + topotecan/in = ADP + phosphate + topotecan/out
   enzyme: ABC-type xenobiotic transporter (EC 7.6.2.2)
   note: natural substrates
   ids: BRENDA BS402492
101. ATP + H2O + cefotaxime/in = ADP + phosphate + cefotaxime/out
   enzyme: ABC-type xenobiotic transporter (EC 7.6.2.2)
   note: natural substrates
   ids: BRENDA BS402452
102. ATP + H2O + phosphatidylserine/out = ADP + phosphate + phosphatidylserine/in
   enzyme: P-type phospholipid transporter (EC 7.6.2.1)
   note: natural substrates, generic
   ids: BRENDA BS383078
103. ATP + H2O + sn-glycerol 3-phosphate-[glycerol 3-phosphate-binding protein][side 1] = ADP + phosphate + sn-glycerol 3-phosphate[side 2] + [glycerol 3-phosphate-binding protein][side 1]
   enzyme: ABC-type glycerol 3-phosphate transporter (EC 7.6.2.10)
   note: natural substrates
   ids: BRENDA BR47962
104. ATP + H2O + alkanesulfonate-[alkanesulfonate-binding protein][side 1] = ADP + phosphate + alkanesulfonate[side 2] + [alkanesulfonate-binding protein][side 1]
   enzyme: ABC-type aliphatic sulfonate transporter (EC 7.6.2.14)
   note: natural substrates
   ids: BRENDA BS448462
105. ATP + H2O + indomethacin/in = ADP + phosphate + indomethacin/out
   enzyme: ABC-type xenobiotic transporter (EC 7.6.2.2)
   note: natural substrates
   ids: BRENDA BS376342
106. ATP + H2O + deoxycholylglycine/in = ADP + phosphate + deoxycholylglycine/out
   enzyme: ABC-type xenobiotic transporter (EC 7.6.2.2)
   note: natural substrates
   ids: BRENDA BS402463
107. ATP + H2O + C16-carnitine[side 1] = ADP + phosphate + C16-carnitine[side 2]
   enzyme: ABC-type fatty-acyl-CoA transporter (EC 7.6.2.4)
   note: natural substrates
   ids: BRENDA BS446120
108. ATP + H2O + taurine-[taurine-binding protein][side 1] = ADP + phosphate + taurine[side 2] + [taurine-binding protein][side 1]
   enzyme: ABC-type taurine transporter (EC 7.6.2.7)
   note: natural substrates
   ids: BRENDA BR22794
109. bilirubin/cytoplasm + ATP + H2O = bilirubin/vacuole + ADP + phosphate
   enzyme: ABC-type xenobiotic transporter (EC 7.6.2.2)
   note: natural substrates
   ids: BRENDA BS190156
110. ATP + H2O + thiamine-[thiamine-binding protein][side 1] = ADP + phosphate + thiamine[side 2] + [thiamine-binding protein][side 1]
   enzyme: ABC-type thiamine transporter (EC 7.6.2.15)
   note: natural substrates
   ids: BRENDA BR53056
111. ATP + H2O + calcein/in = ADP + phosphate + calcein/out
   enzyme: ABC-type xenobiotic transporter (EC 7.6.2.2)
   note: natural substrates
   ids: BRENDA BS402447
112. ATP + H2O + urate/in = ADP + phosphate + urate/out
   enzyme: ABC-type xenobiotic transporter (EC 7.6.2.2)
   note: natural substrates
   ids: BRENDA BS402493
113. ATP + H2O + miltefosine/in = ADP + phosphate + miltefosine/out
   enzyme: P-type phospholipid transporter (EC 7.6.2.1)
   note: natural substrates
   ids: BRENDA BS394747
114. ATP + H2O + lauroyl-CoA[side 1] = ADP + phosphate + lauroyl-CoA[side 2]
   enzyme: ABC-type fatty-acyl-CoA transporter (EC 7.6.2.4)
   note: natural substrates
   ids: BRENDA BS446166
115. ATP + H2O + beta-estradiol/in = ADP + phosphate + beta-estradiol/out
   enzyme: ABC-type xenobiotic transporter (EC 7.6.2.2)
   note: natural substrates
   ids: BRENDA BS404387
116. ATP + H2O + A-band polysaccharide/in = ADP + phosphate + A-band polysaccharide/out
   enzyme: ABC-type capsular-polysaccharide transporter (EC 7.6.2.12)
   note: natural substrates, generic, polymer
   ids: BRENDA BS141471
117. ATP + H2O + Lipid A/in = ADP + phosphate + Lipid A/out
   enzyme: P-type phospholipid transporter (EC 7.6.2.1); ABC-type xenobiotic transporter (EC 7.6.2.2)
   note: natural substrates
   ids: BRENDA BS376343
118. ATP + H2O + allopurinol/in = ADP + phosphate + allopurinol/out
   enzyme: ABC-type xenobiotic transporter (EC 7.6.2.2)
   note: natural substrates
   ids: BRENDA BS402445
119. ATP + H2O + vitamin B12-[cobalamin-binding protein][side 1] = ADP + phosphate + vitamin B12[side 2] + [cobalamin-binding protein][side 1]
   enzyme: ABC-type vitamin B12 transporter (EC 7.6.2.8)
   note: natural substrates
   ids: BRENDA BR22791
120. ATP + H2O + vitamin B12/out = ADP + phosphate + vitamin B12/in
   enzyme: ABC-type vitamin B12 transporter (EC 7.6.2.8)
   note: natural substrates
   ids: BRENDA BS141441
121. ATP + H2O + quaternary amine/out = ADP + phosphate + quaternary amine/in
   enzyme: ABC-type quaternary amine transporter (EC 7.6.2.9)
   note: natural substrates, generic
   ids: BRENDA BS432702
122. ATP + H2O + prostaglandin E2/in = ADP + phosphate + prostaglandin E2/out
   enzyme: ABC-type xenobiotic transporter (EC 7.6.2.2)
   note: natural substrates
   ids: BRENDA BS402487
123. ATP + H2O + xenobiotic[side 1] = ADP + phosphate + xenobiotic[side 2]
   enzyme: ABC-type xenobiotic transporter (EC 7.6.2.2)
   note: natural substrates, generic
   ids: BRENDA BR22800
124. ATP + H2O + fatty acyl CoA[side 1] = ADP + phosphate + fatty acyl CoA[side 2]
   enzyme: ABC-type fatty-acyl-CoA transporter (EC 7.6.2.4)
   note: natural substrates, generic
   ids: BRENDA BR22801
125. ATP + H2O + polyamine-[polyamine-binding protein][side 1] = ADP + phosphate + polyamine[side 2] + [polyamine-binding protein][side 1]
   enzyme: ABC-type polyamine transporter (EC 7.6.2.11)
   note: natural substrates, generic
   ids: BRENDA BR22789
126. ATP + H2O + quaternary amine-[quaternary amine-binding protein][side 1] = ADP + phosphate + quaternary amine[side 2] + [quaternary amine-binding protein][side 1]
   enzyme: ABC-type quaternary amine transporter (EC 7.6.2.9)
   note: natural substrates, generic
   ids: BRENDA BR22790
127. ATP + H2O + cyanocobalamin-[cobalamin-binding protein][side 1] = ADP + phosphate + cyanocobalamin[side 2] + [cobalamin-binding protein][side 1]
   enzyme: ABC-type vitamin B12 transporter (EC 7.6.2.8)
   note: natural substrates
   ids: BRENDA BS446129
128. ATP + H2O + aminophospholipid[side 1] = ADP + phosphate + aminophospholipid[side 2]
   enzyme: P-type phospholipid transporter (EC 7.6.2.1)
   note: natural substrates, generic
   ids: BRENDA BS444217
129. ATP + H2O + glycerophospholipid[side 1] = ADP + phosphate + glycerophospholipid[side 2]
   enzyme: P-type phospholipid transporter (EC 7.6.2.1)
   note: natural substrates, generic
   ids: BRENDA BS444226
130. ATP + H2O + phosphatidylcholine[side 1] = ADP + phosphate + phosphatidylcholine[side 2]
   enzyme: P-type phospholipid transporter (EC 7.6.2.1)
   note: natural substrates, generic
   ids: BRENDA BS444248
131. ATP + H2O + reduced glutathione[side 1] = ADP + phosphate + reduced glutathione[side 2]
   enzyme: ABC-type glutathione-S-conjugate transporter (EC 7.6.2.3)
   note: natural substrates, generic
   ids: BRENDA BS444253
132. ATP + H2O + S-(calcein-AM)glutathione[side 1] = ADP + phosphate + S-(calcein-AM)glutathione[side 2]
   enzyme: ABC-type glutathione-S-conjugate transporter (EC 7.6.2.3)
   note: natural substrates
   ids: BRENDA BS444255
133. ATP + H2O + aliphatic sulfonate-[sulfonate-binding protein][side 1] = ADP + phosphate + aliphatic sulfonate[side 2] + [sulfonate-binding protein][side 1]
   enzyme: ABC-type aliphatic sulfonate transporter (EC 7.6.2.14)
   note: natural substrates, generic
   ids: BRENDA BR52856
134. ATP + H2O + Fe[side 1] = ADP + phosphate + Fe[side 2]
   enzyme: ABC type metal transporter (EC 7.6.2.B1)
   note: natural substrates, generic
   ids: BRENDA BS446153
135. ATP + H2O + MTS-rhodamine [side 1] = ADP + phosphate + MTS-rhodamine [side 2]
   enzyme: ABC-type xenobiotic transporter (EC 7.6.2.2)
   note: natural substrates
   ids: BRENDA BS454342
136. ATP + H2O + tariquidar [side 1] = ADP + phosphate + tariquidar [side 2]
   enzyme: ABC-type xenobiotic transporter (EC 7.6.2.2)
   note: natural substrates
   ids: BRENDA BS454343
137. ATP + H2O + dicyanocobinamide-[cobalamin-binding protein][side 1] = ADP + phosphate + dicyanocobinamide[side 2] + [cobalamin-binding protein][side 1]
   enzyme: ABC-type vitamin B12 transporter (EC 7.6.2.8)
   note: natural substrates
   ids: BRENDA BS446148
138. ATP + H2O + latanoprost/in = ADP + phosphate + latanoprost/out
   enzyme: ABC-type xenobiotic transporter (EC 7.6.2.2)
   note: natural substrates
   ids: BRENDA BS402470
139. ATP + H2O + azole/in = ADP + phosphate + azole/out
   enzyme: ABC-type xenobiotic transporter (EC 7.6.2.2)
   note: natural substrates
   ids: BRENDA BS375066
140. ATP + H2O + corticosterone/in = ADP + phosphate + corticosterone/out
   enzyme: ABC-type xenobiotic transporter (EC 7.6.2.2)
   note: natural substrates
   ids: BRENDA BS190143
141. ATP + H2O + thiamine diphosphate-[thiamine-binding protein ThiB][side 1] = ADP + phosphate + thiamine diphosphate[side 2] + [thiamine-binding protein ThiB][side 1]
   enzyme: ABC-type thiamine transporter (EC 7.6.2.15)
   note: natural substrates
   ids: BRENDA BS448466
142. ATP + H2O + thiamine diphosphate-[thiamine-binding protein][side 1] = ADP + phosphate + thiamine diphosphate[side 2] + [thiamine-binding protein][side 1]
   enzyme: ABC-type thiamine transporter (EC 7.6.2.15)
   note: natural substrates
   ids: BRENDA BS448467
143. ATP + H2O + cefmetazole/in = ADP + phosphate + cefmetazole/out
   enzyme: ABC-type xenobiotic transporter (EC 7.6.2.2)
   note: natural substrates
   ids: BRENDA BS402451
144. ATP + H2O + bimatoprost/in = ADP + phosphate + bimatoprost/out
   enzyme: ABC-type xenobiotic transporter (EC 7.6.2.2)
   note: natural substrates
   ids: BRENDA BS402446
145. ATP + H2O + dipyridamole/in = ADP + phosphate + dipyridamole/out
   enzyme: ABC-type xenobiotic transporter (EC 7.6.2.2)
   note: natural substrates
   ids: BRENDA BS402465
146. ATP + H2O + cholytaurine/in = ADP + phosphate + cholytaurine/out
   enzyme: ABC-type xenobiotic transporter (EC 7.6.2.2)
   note: natural substrates
   ids: BRENDA BS402460
147. ATP + H2O + edaravone glucuronide/in = ADP + phosphate + edaravone glucuronide/out
   enzyme: ABC-type xenobiotic transporter (EC 7.6.2.2)
   note: natural substrates
   ids: BRENDA BS402466
148. ATP + H2O + leukotriene B4/in = ADP + phosphate + leukotriene B4/out
   enzyme: ABC-type xenobiotic transporter (EC 7.6.2.2)
   note: natural substrates
   ids: BRENDA BS402472
149. ATP + H2O + p-methoxy-ethylamphetamine/in = ADP + phosphate + p-methoxy-ethylamphetamine/out
   enzyme: ABC-type xenobiotic transporter (EC 7.6.2.2)
   note: natural substrates
   ids: BRENDA BS402482
150. ATP + H2O + taurocholate/in = ADP + phosphate + taurocholate/out
   enzyme: ABC-type xenobiotic transporter (EC 7.6.2.2)
   note: natural substrates
   ids: BRENDA BS402489